MNXR157274: reaction in the MetaNetX namespace

Reaction: CoA-24-hydroxy-cholest-4-en-3-one C8 side chain (MNXM1093100) + NAD(+) (MNXM8) = CoA-24-one-cholest-4-en-3-one C8 side chain (MNXM1093474) + NADH (MNXM10)
Not balanced or not checked.
Compounds:
- CoA-24-hydroxy-cholest-4-en-3-one C8 side chain (MNXM1093100; biggM:hcholc8coa)
- NAD(+) (MNXM8; chebi:57540), C21H26N7O14P2, charge -1, SMILES NC(=O)C1=CC=C[N+]([C@@H]2O[C@H](COP(=O)([O-])OP(=O)([O-])OC[C@H]3O[C@@H](N4C=NC5=C4N=CN=C5N)[C@H](O)[C@@H]3O)[C@@H](O)[C@H]2O)=C1
- CoA-24-one-cholest-4-en-3-one C8 side chain (MNXM1093474; biggM:ocholc8coa)
- NADH (MNXM10; chebi:57945), C21H27N7O14P2, charge -2, SMILES NC(=O)C1=CN([C@@H]2O[C@H](COP(=O)([O-])OP(=O)([O-])OC[C@H]3O[C@@H](N4C=NC5=C4N=CN=C5N)[C@H](O)[C@@H]3O)[C@@H](O)[C@H]2O)C=CC1

The same reaction in each source database:
- BiGG FADB2: H+ + Nicotinamide adenine dinucleotide - reduced + CoA-24-one-cholest-4-en-3-one C8 side chain = Nicotinamide adenine dinucleotide + CoA-24-hydroxy-cholest-4-en-3-one C8 side chain
